Possible Homo sapiens genes, matched automatically to the figure's text: C1QA, C1QB, C1QC, C1R, C1S, PHB1, DECR1, FH, CLEC4D, MCIDAS, BRCA2, FANCD2, PSEN1, TFPI, MSD, MMUT, PIK3CA, MCM2, MCM3, MCM4, MCM5, MCM6, MCM7, MCM8, MCM9, MCMDC2, ATP8A2, CRYGD, MUC1, MLYCD

Caption: Overview of ethylmalonyl-CoA pathway (EMCP) in M. extorquens AM1. The EMCP is interlaced with the serine cycle, the PHB cycle, and the tricarboxylic acid cycle. Cleavage of (2R/3S)-methylmalyl-CoA by malyl-CoA/beta-methylmalyl-CoA lyase (mcl) releases glyoxylate, which replenishes the serine cycle (indicated by boxes). Further genes of EMCP are: β-ketothiolase (phaA); acetoacetyl-CoA reductase (phaB); crotonase (croR); crotonyl-CoA carboxylase/reductase (ccr); ethylmalonyl-CoA epimerase (epi); ethylmalonyl-CoA mutase (ecm); methylsuccinyl-CoA dehydrogenase (msd); mesaconyl-CoA dehydratase (mcd); propionyl-CoA carboxylase (pcc); methylmalonyl-CoA mutase (mcm). Expression of heterologous thioesterase-encoding gene yciA leads to hydrolysis of (2S)-methylsuccinyl-CoA and mesaconyl-CoA (bold blue arrows). The corresponding products, namely 2-methylsuccinic acid and mesaconic acid, are released into the supernatant
Paper: Improvement of dicarboxylic acid production with Methylorubrum extorquens by reduction of product reuptake. Laura Pöschel, et al. Appl Microbiol Biotechnol. 2022;106(19-20):6713-6731. PMC9529712, F1
Pathway figure: Improvement of dicarboxylic acid production with Methylorubrum extorquens by reduction of product reuptake
